Unknown MIE altering cholesterol metabolism leading to decreased cognition
Adverse outcome pathway 487, AOP-Wiki. Short name: Cholesterol metabolism and DNT

Events in order:
1. Molecular initiating event: Unknown, MIE [molecular level]
2. Key event: Altered, cholesterol metabolism [molecular level]
3. Key event: Decreased, oligodendrocyte differentiation [cellular level]
4. Key event: Hypomyelination [tissue level]
5. Key event: Altered, white brain matter [tissue level]
6. Adverse outcome: Cognitive function, decreased [individual level]

Prototypical stressors: Tian Ma (Tall Gastrodia Tuber); 3,3′,5,5′ tetrabromobisphenol A

Taxa (evidence): human
Life stages: During brain development

Regulatory relevance (Cognitive function, decreased):
A prime example of impairments in cognitive function as the adverse outcome for regulatory action is developmental lead exposure and IQ function in children (Bellinger, 2012). In addition, testing for the impact of chemical exposures on cognitive function, often including spatially-mediated behaviors, is an integral part of both EPA and OECD developmental neurotoxicity guidelines (USEPA, 1998; OECD, 2007).

Known modulating factors:
Modulating Factor (MF) | Influence or Outcome | KER(s) involved
| |

References:
Klose et al. 2022 DOI 10.1007/S10565-022-09730-4 https://link.springer.com/article/10.1007/s10565-022-09730-4